A KEGG ortholog group

## Pathways
Signaling pathways regulating pluripotency of stem cells (map04550)
Human T-cell leukemia virus 1 infection (map05166)
Transcriptional misregulation in cancer (map05202)

## Diseases
B-cell acute lymphoblastic leukemia (H00001)
Agammaglobulinemias (H00085)

## Functional classification
KEGG Orthology (KO) > Brite Hierarchies > Protein families: genetic information processing > Transcription factors
Transcription factors > Eukaryotic type > Basic helix-loop-helix (bHLH) > Ubiquitous (class A) factors

The ortholog described above: transcription factor E2-alpha
KEGG ortholog K09063
Symbol: TCF3

## Genes in model organisms
Homo sapiens (human): TCF3
Mus musculus (house mouse): Tcf3
Rattus norvegicus (rat): Tcf3
Danio rerio (zebrafish): tcf3a, tcf3b

## References
Molenaar M et al. XTcf-3 transcription factor mediates beta-catenin-induced axis formation in Xenopus embryos. Cell 86:391-9 (1996) PMID:8756721
